Reaction: NAD+ + 3alpha-Hydroxy Desogestrel <-> NADH + H+ + Etonogestrel (SABIO-RK)

Comamonas testosteroni: 3alpha-hydroxysteroid dehydrogenase (B-specific) (EC 1.1.1.50).
  - 3alpha-Hydroxy Desogestrel + NAD+ => H+ + NADH + Etonogestrel; pH 8.9; Km(3alpha-Hydroxy Desogestrel) 1.52e-05 M, concentration(NAD+) 0.0002 M, Vmax 0.0001433 mol s^-1 g^-1
Pseudomonas sp.: 3alpha-hydroxysteroid dehydrogenase (B-specific) (EC 1.1.1.50).
  - NAD+ + 3alpha-Hydroxy Desogestrel => Etonogestrel + NADH + H+; pH 8.9; Km(3alpha-Hydroxy Desogestrel) 2.16e-05 M, concentration(NAD+) 0.0002 M, Vmax 0.0002033 mol s^-1 g^-1